Relations of Homo sapiens UQCRFS1 in Comparative Toxicogenomics Database, through Pathway Commons
Pathway Commons computed the links between genes from records about chemicals. Many just mean that two genes share a chemical or a treatment in the cited papers.

UQCRFS1 has its expression controlled by BMAL1 [PMID 30316844]; IFNB1 [PMID 16826196].
UQCRFS1 is affected by 2,3,7,8-tetrachlorodibenzodioxine [PMID 23152189]; 2-naphthylamine [PMID 18247414]; 4,4'-sulfonyldiphenol [PMID 34186270]; 5-fluorouracil [PMID 34151400]; Bisphenol B [PMID 34186270]; Nicotine [PMID 18247414]; all-trans-retinoic acid [PMID 16826196]; antimycin A [PMID 33512557]; benzo[a]pyrene [PMID 18247414, 24464499, 27901495]; bisphenol A [PMID 32145629, 34186270]; bisphenol F [PMID 34186270]; cadmium atom [PMID 35301059]; copper(II) sulfate [PMID 19549813]; deoxynivalenol [PMID 33890134]; doxorubicin [PMID 29803840]; hesperetin; hydrogen peroxide [PMID 30316844, 34581912]; ivermectin [PMID 32959892]; lead(0) [PMID 31636367]; lipopolysaccharide [PMID 31059760]; paracetamol [PMID 31059760]; perfluorooctanoic acid [PMID 26879310]; polyphenol [PMID 30316844]; rotenone [PMID 33512557]; sodium arsenite [PMID 34032870].
UQCRFS1 is affected by sunitinib [PMID 31533062]; tebufenpyrad [PMID 33512557]; temozolomide [PMID 31758290].